Increase, Fatty acid beta-oxidation
Key event 1312, AOP-Wiki

Level of organisation: Cellular
Upstream events: Activation, PPARα
Downstream events: Decrease, Coupling of oxidative phosphorylation

Part of:
- Peroxisome proliferator-activated receptor alpha activation leading to early life stage mortality via reduced adenosine triphosphate (AOP 612, as key event)
- Peroxisome proliferator-activated receptor alpha activation leading to early life stage mortality via increased reactive oxygen species production (AOP 613, as key event)